ARL14EP
Organism: Homo sapiens

Complexes listed under this subunit:
- ARL14EP x2, SETDB2 x2 [PDB, hu.MAP2; PDB:8hfp]